Caffeoyl-CoA (cpd00270) in ModelSEED biochemistry

formula C30H38N7O19P3S, charge -4, mass 926.0; SMILES CC(C)(COP(=O)([O-])OP(=O)([O-])OC[C@H]1O[C@@H](n2cnc3c(N)ncnc32)[C@H](O)[C@@H]1OP(=O)([O-])[O-])[C@@H](O)C(=O)NCCC(=O)NCCSC(=O)/C=C/c1ccc(O)c(O)c1; InChIKey QHRGJMIMHCLHRG-ZSELIEHESA-J

Synonyms: (E)-caffeoyl-CoA; (E)-3,4-dihydroxycinnamoyl-CoA(4-); (E)-3,4-dihydroxycinnamoyl-coenzyme A(4-); (E)-caffeoyl-CoA(4-); (E)-caffeoyl-coenzyme A(4-); 3,4-dihydroxyacryloyl-CoA; trans-caffeoyl-CoA; trans-3,4-dihydroxycinnamoyl-CoA(4-)

KEGG C00323; MetaCyc CAFFEOYL-COA; ChEBI 87136; BiGG caffcoa

Formed in:
- NADP + CoA + Caffeyl aldehyde <=> NADPH + H+ + Caffeoyl-CoA (rxn01425, EC 1.2.1.44)
- ATP + CoA + Caffeate <=> PPi + AMP + Caffeoyl-CoA (rxn01427, EC 6.2.1.12)
- CoA + 5-O-Caffeoylshikimic acid <=> Caffeoyl-CoA + Shikimate (rxn05137, EC 2.3.1.133, 3.1.2.-)
- 4-Coumaroyl-CoA => Caffeoyl-CoA (rxn05139, EC 1.14.13.-)
- FAD + 3,4-dihydroxyphenylpropionyl-coa <=> H+ + Caffeoyl-CoA + FADH2 (rxn12228)
- CoA + caffeoylshikimate <=> Caffeoyl-CoA + Shikimate (rxn23803, EC 3.1.2.-)
- H2O + 4-Coumaroyl-CoA <=> 2 H+ + Caffeoyl-CoA (rxn31906)
- 3-(3,4-dihydroxyphenyl)-3-hydroxypropanoate <=> H2O + Caffeoyl-CoA (rxn41227, EC 4.2.1.101)
- NADPH + O2 + H+ + 4-Coumaroyl-CoA => H2O + NADP + Caffeoyl-CoA (rxn41351)
- Caffeate + 3-(3,4-dihydroxyphenyl)propanoyl-CoA <=> Caffeoyl-CoA + Dihydrocaffeic acid (rxn42997, EC 2.8.3.23)
- 2 NAD + 2 Reduced-ferredoxins + 3-(3,4-dihydroxyphenyl)propanoyl-CoA <=> 2 NADH + Caffeoyl-CoA + 2 Oxidized-ferredoxins (rxn46292, EC 1.3.1.108)
- 2 NAD + 3-(3,4-dihydroxyphenyl)propanoyl-CoA + 2 reduced [2Fe-2S]-[ferredoxin] <=> 2 NADH + Caffeoyl-CoA + 2 oxidized [2Fe-2S]-[ferredoxin] (rxn52376)
Consumed in:
- S-Adenosyl-L-methionine + Caffeoyl-CoA <=> S-Adenosyl-homocysteine + H+ + Feruloyl-CoA (rxn01426, EC 2.1.1.104)
- Putrescine + Caffeoyl-CoA <=> CoA + H+ + N-Caffeoylputrescine (rxn01428, EC 2.3.1.138)
- Quinate + Caffeoyl-CoA <=> CoA + Chlorogenate (rxn01429, EC 2.3.1.133, 2.3.1.99)
- Isocitrate + Caffeoyl-CoA <=> CoA + 2-Caffeoylisocitrate (rxn01430, EC 2.3.1.126)
- Caffeoyl-CoA + 3-(3,4-Dihydroxyphenyl)lactate <=> CoA + Rosmarinate (rxn02420, EC 2.3.1.140)
- 3 H+ + 3 Malonyl-CoA + Caffeoyl-CoA => 4 CoA + 3 CO2 + Eriodictyol (rxn04370)
- Caffeoyl-CoA + Pelargonidin 3-glucoside <=> CoA + Pelargonidin 3-O-(6-caffeoyl-beta-D-glucoside) (rxn07663, EC 2.3.1.-)
- Caffeoyl-CoA + Pelargonin <=> CoA + Bisdemalonylsalvianin (rxn07666, EC 2.3.1.-)
- Caffeoyl-CoA + Mirtillin <=> CoA + Delphinidin 3-O-(6-caffeoyl-beta-D-glucoside) (rxn07716, EC 2.3.1.-)
- Caffeoyl-CoA + Cyanidin 3-O-glucoside <=> CoA + Cyanidin 3-(6-p-caffeoyl)glucoside (rxn07718, EC 2.3.1.-, 2.3.1.215)
- Caffeoyl-CoA + Pelargonin <=> CoA + Pelargonidin 3-glucoside 5-caffeoylglucoside (rxn07720, EC 2.3.1.153)
- Caffeoyl-CoA + Cyanin <=> CoA + Cyanidin 3-glucoside 5-caffeoylglucoside (rxn07721, EC 2.3.1.153)
- Caffeoyl-CoA + Delphin <=> CoA + Delphinidin 3-glucoside 5-caffoyl-glucoside (rxn07734, EC 2.3.1.153)
- 3 H+ + 3 Malonyl-CoA + Caffeoyl-CoA => 4 CoA + 3 CO2 + Eriodictyol chalcone (rxn07778, EC 2.3.1.74)
- H2O + H+ + Caffeoyl-CoA <=> 3,4-dihydroxyphenyl-beta-hydroxypropionyl-coa (rxn12241)
- H2O + Caffeoyl-CoA <=> Acetyl-CoA + Protocatechualdehyde (rxn12674)
- Caffeoyl-CoA + D-threo-Isocitric acid <=> CoA + 2-Caffeoylisocitrate (rxn15282, EC 2.3.1.126)
- Caffeoyl-CoA + D-erythro-Isocitric acid <=> CoA + 2-Caffeoylisocitrate (rxn15283, EC 2.3.1.126)
- L-Malate + Caffeoyl-CoA <=> CoA + Phaseolic acid (rxn21141)
- Spermidine + 3 Caffeoyl-CoA => 3 CoA + 3 H+ + N1,N5,N10-Tricaffeoyl spermidine (rxn21583, EC 2.3.1.-)
- Caffeoyl-CoA + R(+)-3,4-dihydroxyphenyllactate <=> CoA + Rosmarinate (rxn24342, EC 2.3.1.140)
- Caffeoyl-CoA + pelargonidin-3,5-diglucoside <=> CoA + pelargonidin-3,5-diglucoside-5-O-caffeoylglucoside (rxn24475, EC 2.3.1.153)
- Caffeoyl-CoA + Pelargonidin 3-glucoside <=> CoA + pelargonidin 3-O-beta-D-caffeoylglucoside (rxn24551, EC 2.3.1.-)
- Caffeoyl-CoA + pelargonidin-3,5-diglucoside <=> CoA + Bisdemalonylsalvianin (rxn24647, EC 2.3.1.-)
- Caffeoyl-CoA + Delphinidin 3,5,3'-triglucoside <=> CoA + delphinidin 3-O-glucosyl-5-O-caffeoylglucoside-3'-O-glucoside (rxn24709, EC 2.3.1.-)
- Caffeoyl-CoA + Delphin <=> CoA + delphinidin 3-O-glucosyl-5-O-caffeoylglucoside (rxn24710, EC 2.3.1.153)
- Caffeoyl-CoA + delphinidin 3-O-glucosyl-5-O-caffeoylglucoside-3'-O-glucoside <=> CoA + Gentiodelphin (rxn24713, EC 2.3.1.-)
- Caffeoyl-CoA + Serotonin <=> CoA + H+ + caffeic acid serotonin amide (rxn25094)
- 8 H+ + 4 Malonyl-CoA + 4 Caffeoyl-CoA <=> 8 CoA + 3 CO2 + 3 Eriodictyol chalcone (rxn31541)
- Caffeoyl-CoA + cyanidin 3-O-[2"-O-(xylosyl)] glucoside <=> CoA + H+ + cyanidin 3-O-[2"-O-xylosyl) 6"-O-(caffeoyl) glucoside (rxn43155)
- H+ + 2 Malonyl-CoA + Caffeoyl-CoA <=> 3 CoA + 2 CO2 + 2-[2-(3,4-dihydroxyphenyl)ethenyl]-6-hydroxy-pyran-4-one (rxn43245, EC 2.3.1.M47)
- O2 + 2-Oxoglutarate + Caffeoyl-CoA => CO2 + Succinate + 2,4,6-trihydroxycinnamoyl-CoA (rxn45432)
- Caffeoyl-CoA + pelargonidin 3-O-[2"-O-(xylosyl)] glucoside <=> CoA + pelargonidin 3-O-[2"-O-xylosyl) 6"-O-(caffeoyl) glucoside (rxn47977)
- Caffeoyl-CoA + D-threo-Isocitric acid <=> CoA + 2-[(E)-caffeoyl]-D-threo-isocitrate(3-) (rxn49369)
- Caffeoyl-CoA + myricetin 3-O-[beta-D-glucosyl-(1->2)-alpha-L-rhamnoside] <=> CoA + myricetin 3-O-[(6-O-(E)-caffeoyl-beta-D-glucosyl)-(1->2)-alpha-L-rhamnoside] (rxn54997)
- Caffeoyl-CoA + QUOSP <=> CoA + quercetin 3-O-[(6-O-[(E)-caffeoyl]-beta-D-glucosyl)-(1->2)-beta-D-glucoside] (rxn55000)
- Caffeoyl-CoA + 5-hydroxyanthranilate <=> CoA + avenanthramide C (rxn56203)